Enzyme: PKC
Species: Columba livia
Database: iPTMnet
Note: the organism is that of the substrates

Substrates (phosphorylation sites) (1):
- LOC102093126 (annexin A1 isoform p37-like): S24 (UniProt); PMID 1388165
